# Heterotrimeric G protein complex (GNAI1, GNB2, GNG12)

Organism: Homo sapiens
Source: CORUM
Cell line: Sf9 cells
Purification: coimmunoprecipitation
Reference: PMID 25733868

Subunits (3):
- GNAI1 (G protein subunit alpha i1): Guanine nucleotide-binding protein G(i) subunit alpha-1
- GNG12 (G protein subunit gamma 12): Guanine nucleotide-binding protein G(I)/G(S)/G(O) subunit gamma-12
- GNB2 (G protein subunit beta 2): Guanine nucleotide-binding protein G(I)/G(S)/G(T) subunit beta-2

Synonyms: GNAI1-GNB2-GNG12 complex; G protein alpha-beta-gamma trimer; G-protein alphai1-beta2-gamma12 complex
Functions: heterotrimeric G-protein complex; signal transduction; regulation of G protein-coupled receptor signaling pathway
